NELL2: pathway-derived functional interactions
Reactome functional interaction network. Organism: Homo sapiens.

NELL2 is functionally linked, without direction, to [same complex, shared input] ROBO3.